Tetrahydrofolate interconversion in Kineococcus radiotolerans (strain ATCC BAA-149 / DSM 14245 / SRS30216)

Class: One-carbon metabolism

Member: Bifunctional protein FolD, gene folD (Krad_3980), UniProt A6WF54, EC 1.5.1.5, 3.5.4.9
  (6R)-5,10-methylene-5,6,7,8-tetrahydrofolate + NADP(+) = (6R)-5,10-methenyltetrahydrofolate + NADPH [RHEA:22812]
  (6R)-5,10-methenyltetrahydrofolate + H2O = (6R)-10-formyltetrahydrofolate + H(+) [RHEA:23700]
  Evidence for the pathway: by sequence model
Member: Serine hydroxymethyltransferase, gene glyA (Krad_3981), UniProt A6WF55, EC 2.1.2.1
  (6R)-5,10-methylene-5,6,7,8-tetrahydrofolate + glycine + H2O = (6S)-5,6,7,8-tetrahydrofolate + L-serine [RHEA:15481]
  Cofactors: pyridoxal 5'-phosphate
  Location: Cytoplasm
  Evidence for the pathway: by sequence model
